Organism: Homo sapiens
Type: enzyme
General function: Nucleotide transport and metabolism

Associated metabolites:
D-Ribose 5-phosphate

References:
PMID 15772651

Protein: Putative uncharacterized protein PRPS2 (gene PRPS2, UniProt A6NMS2, HMDBP10668)